Schematic diagram of the protective response of quetiapine
Antioxidative Effect of Quetiapine on Acute Ultraviolet-B-Induced Skin and HaCaT Cell Damage. Pengcheng Xu, et al. Int J Mol Sci. 2018 Apr;19(4):953. PMC5979463, F6

Schematic diagram of the protective response of quetiapine. UVB irradiation can change the expression levels of SOD, GSH-Px and MDA, as well as potentially being regulated through the p38 MAPK signal pathway, and may then cause a range of damage (inflammation injury, apoptosis and so on). The protective mechanism of quetiapine may be regulated by the same pathway, as well.

Possible Homo sapiens genes, matched automatically to the figure's text: MAPK14, SOD1, TH, MAPK12, MAPK11, MAPK13, SOD2, SOD3
